CalR regulon
Shewanella sediminis HAW-EB3, RegPrecise 3

Biological process: Utilization of aromatic compounds
Regulator family: TetR
Regulator locus tag: Ssed_3717
Regulog: CalR - Shewanellaceae
Regulator type: Transcription factor
Regulation mode: repressor
Size: 2 genes in 1 operons
Method: comparative genomics reconstruction; positions are relative to the first gene's start codon

Regulated operons:
Operon calB-calR
  Site: GACCGACTAATCAGTCGGTT at -203 (score 7.1)
  calB (Ssed_3716): Probable coniferyl aldehyde dehydrogenase (EC 1.2.1.68)
  calR (Ssed_3717): Transcriptional regulator, TetR family
